TNFRSF1A: innate immunity interactions
Curated in InnateDB. Organism: Homo sapiens.

TNFRSF1A physically associates with BIRC2 (CIAP1) (physical association; BIRC2 DNA). coimmunoprecipitation, monocyte, histiocytic lymphoma cell, PMID 23815148
TNFRSF1A physically associates with CHUK (IKK1) (physical association; CHUK DNA). coimmunoprecipitation, monocyte, histiocytic lymphoma cell, PMID 23815148
TNFRSF1A physically associates with IKBKB (IKK2) (physical association). coimmunoprecipitation, monocyte, histiocytic lymphoma cell, PMID 23815148
TNFRSF1A physically associates with RIPK1 (physical association). coimmunoprecipitation, monocyte, histiocytic lymphoma cell, PMID 23815148